Reaction: phosphatidylethanolamine ditetradec-7-enoyl (MNXM146608) [side 1] + H(+) (MNXM1) [side 2] + ADP (MNXM40333) [side 2] + phosphate (MNXM9) [side 2] = phosphatidylethanolamine ditetradec-7-enoyl (MNXM146608) [side 2] + ATP (MNXM3) [side 2] + H2O (WATER) [side 2]
Mass and charge balanced. Transport between compartments.
Compounds:
- phosphatidylethanolamine ditetradec-7-enoyl (MNXM146608; seedM:cpd15530)
- H(+) (MNXM1; mnx:PROTON), H, charge 1, SMILES [H+]
- ADP (MNXM40333; chebi:456216), C10H12N5O10P2, charge -3, SMILES NC1=NC=NC2=C1N=CN2[C@@H]1O[C@H](COP(=O)([O-])OP(=O)([O-])[O-])[C@@H](O)[C@H]1O
- phosphate (MNXM9; chebi:43474), HO4P, charge -2, SMILES [H]OP(=O)([O-])[O-]
- ATP (MNXM3; chebi:30616), C10H12N5O13P3, charge -4, SMILES NC1=NC=NC2=C1N=CN2[C@@H]1O[C@H](COP(=O)([O-])OP(=O)([O-])OP(=O)([O-])[O-])[C@@H](O)[C@H]1O
- H2O (WATER; mnx:WATER), H2O, charge 0, SMILES [H]O[H]

The same reaction in each source database:
- ModelSEED: H2O [inside] + ATP [inside] + phosphatidylethanolamine ditetradec-7-enoyl [inside] = ADP [inside] + Phosphate [inside] + H+ [inside] + phosphatidylethanolamine ditetradec-7-enoyl [outside]

Names: phosphatidylethanolamine transport via ABC system (n-C14:1, periplasm); PE141abcpp; phosphatidylethanolamine transport via ABC system (n-C14:1)

Source identifiers: ModelSEED rxn09075
MetaNetX MNXR135920
